Protein: CDCA7 (cell division cycle associated 7)
Organism: Homo sapiens
Source: PhosphoSitePlus regulatory sites
Protein type: Cell cycle regulation
UniProt: Q9BWT1

Modified sites with a known effect (1):
- T163 phosphorylation: SRRPRRRtFPGVASR | function: molecular association, regulation; intracellular localization | protein binding: 14-3-3 beta (induced); Myc (disrupted) | note: 14-3-3 competes with MYC for binding to CDCA7 ; localization to cytoplasm after binding of 14-3-3 | PMID 23166294
